Pathway: gluconeogenesis
Organism: Symbiobacterium thermophilum (strain DSM 24528 / JCM 14929 / IAM 14863 / T)

Class: Carbohydrate biosynthesis

Member: Glucose-6-phosphate isomerase, gene pgi (STH1008), UniProt Q67QQ0, EC 5.3.1.9
  alpha-D-glucose 6-phosphate = beta-D-fructose 6-phosphate [RHEA:11816]
  Location: Cytoplasm
  Function: Catalyzes the reversible isomerization of glucose-6-phosphate to fructose-6-phosphate.
  Evidence for the pathway: by sequence model
Member: Triosephosphate isomerase, gene tpiA (STH244), UniProt Q67SW4, EC 5.3.1.1
  D-glyceraldehyde 3-phosphate = dihydroxyacetone phosphate [RHEA:18585]
  Location: Cytoplasm
  Function: Involved in the gluconeogenesis. Catalyzes stereospecifically the conversion of dihydroxyacetone phosphate (DHAP) to D-glyceraldehyde-3-phosphate (G3P).
  Evidence for the pathway: by sequence model
